Organism: Human immunodeficiency virus type 1 group M subtype B (isolate BH10) (HIV-1)
Source: UbiBrowser, known E3 ligase substrates

Substrates (3):
- APOBEC3G: PMID 22199232
- APOBEC3F: PMID 22199232
- APOBEC3C: PMID 22199232

E3 family: Other
E3 ubiquitin ligase: vif
